PAQR6, progestin and adipoQ receptor family member VI (Homo sapiens)

Lipid-related gene in the LIPID MAPS Proteome Database (LMP005732). Gene ID 79957. UniProt Q6TCH4, B4DJ42, Q7Z4Q8.

Synonyms: -
Map Location: 1q22
GO component: integral component of membrane (IEA)
Domains: AdipoR/Haemolysin-III-related